Organism: Homo sapiens
Type: enzyme
EC: 2.8.2.29
Location: Golgi apparatus membrane; Single-pass type II membrane protein (Probable)
General function: Involved in sulfotransferase activity
Specific function: Sulfotransferase that utilizes 3'-phospho-5'-adenylyl sulfate (PAPS) to catalyze the transfer of a sulfo group to an N-unsubstituted glucosamine linked to a 2-O-sulfo iduronic acid unit on heparan sulfate. Catalyzes the O-sulfation of glucosamine in GlcA2S-GlcNS. Unlike 3-OST-1, does not convert non-anticoagulant heparan sulfate to anticoagulant heparan sulfate.
Domains: Sulfotransfer_1 (PF00685)

## Reactions
Phosphoadenosine phosphosulfate + [heparan sulfate]-glucosamine = Adenosine 3',5'-diphosphate + [heparan sulfate]-glucosamine 3-sulfate (experimental data)

## Associated metabolites
Iduronic acid; Adenosine 3',5'-diphosphate; Phosphoadenosine phosphosulfate

## Pathways
Glycosaminoglycan biosynthesis - heparan sulfate / heparin (map00534)

## Gene Ontology
Biological process: carbohydrate metabolic process; glycosaminoglycan biosynthetic process; small molecule metabolic process; circadian rhythm
Cellular component: Golgi membrane; integral to membrane
Function: sulfotransferase activity; transferase activity, transferring sulfur-containing groups; catalytic activity; transferase activity
Molecular function: sulfotransferase activity; [heparan sulfate]-glucosamine 3-sulfotransferase 2 activity

## References
PMID 15489334, PMID 12975309, PMID 9988767, PMID 9988768

Protein: Heparan sulfate glucosamine 3-O-sulfotransferase 2 (gene HS3ST2, UniProt Q9Y278, HMDBP00352, locus 16p12); also called 3-OST-2, Heparan sulfate 3-O-sulfotransferase 2, Heparan sulfate D-glucosaminyl 3-O-sulfotransferase 2, h3-OST-2